L-cysteinyl-[cysteine desulfurase] (cpd42250) in ModelSEED biochemistry

Formed in:
- Donor-H2 + S-sulfanyl-L-cysteinyl-[cysteine desulfurase] + [sulfur-carrier protein ThiS]-C-terminal Gly-Gly-AMP <=> AMP + H+ + Sulfur-Acceptors + L-cysteinyl-[cysteine desulfurase] + [sulfur-carrier protein ThiS]-C-terminal Gly-NH-CH2-C(O)SH (rxn51710)
- Donor-H2 + S-sulfanyl-L-cysteinyl-[cysteine desulfurase] + [molybdopterin-synthase sulfur-carrier protein]-C-terminal Gly-Gly-AMP <=> AMP + H+ + Sulfur-Acceptors + L-cysteinyl-[cysteine desulfurase] + [molybdopterin-synthase sulfur-carrier protein]-C-terminal Gly-NH-CH2-C(O)SH (rxn52658)
- ATP + Donor-H2 + cytidine(32) in tRNA + S-sulfanyl-L-cysteinyl-[cysteine desulfurase] <=> PPi + AMP + H+ + Sulfur-Acceptors + L-cysteinyl-[cysteine desulfurase] + 2-thiocytidine(32) in tRNA (rxn54208)